Caption: Biosynthetic route to limamycins and proposed pathway towards lugdunomycin. A) Biosynthesis of limamycins. Baeyer–Villiger oxidative cleavage at the quinone ring of compounds 2 and/or 6 is pivotal for the biosynthesis of lugdunomycin and rearranged limamycins 13–19. B) Proposed pathway for lugdunomycin biosynthesis. As possible final step for the assembly of lugdunomycin a Diels–Alder reaction is proposed. As dienophile for the Diels–Alder reaction an isomer of maleimycin (Supporting Information, Figure S6) is a likely candidate. We propose its formation from the oxidative ring contraction in the D‐ring of limamycins. The limamycin and emycin biosynthetic pathways are drawn in blue and red, respectively.
Paper: Lugdunomycin, an Angucycline‐Derived Molecule with Unprecedented Chemical Architecture. Changsheng Wu, et al. Angew Chem Int Ed Engl. 2019 Feb 25;58(9):2809-2814. PMC6519343, F4
Pathway figure: Biosynthetic route to limamycins and proposed pathway towards lugdunomycin
